CYP2W1 (Cytochrome P450 2W1, Q8TAV3), Homo sapiens
==================================================

Lipid metabolism enzyme curated in SwissLipids (SLP:000001619). Curated reactions: 4.

1. 1 O2 + 1 1-(9Z-octadecenoyl)-sn-glycero-3-phosphocholine + 1 FMNH2 => 1 1-[(9R,10S)-epoxy-octadecanoyl]-sn-glycero-3-phosphocholine + 1 FMN + 1 H+ + 1 H2O (RHEA:50321)
2. 1 O2 + 1 1-(9Z-octadecenoyl)-sn-glycero-3-phosphocholine + 1 FMNH2 => 1 H+ + 1 FMN + 1 H2O + 1 1-[(9S,10R)-epoxy-octadecanoyl]-sn-glycero-3-phosphocholine (RHEA:50325)
3. 1 FMNH2 + 1 1-(9Z-octadecenoyl)-sn-glycero-3-phosphocholine + 1 O2 => 1 FMN + 1 1-[8-hydroxy-(9Z)-octadecenoyl]-sn-glycero-3-phosphocholine + 1 H2O + 1 H+ (RHEA:50329)
4. 1 FMNH2 + 1 O2 + 1 1-(9Z-octadecenoyl)-sn-glycero-3-phosphocholine => 1 1-[11-hydroxy-(9Z)-octadecenoyl]-sn-glycero-3-phosphocholine + 1 FMN + 1 H2O + 1 H+ (RHEA:50333)